Protein: TWIST2 (twist family bHLH transcription factor 2)
Species: Homo sapiens
Database: PhosphoSitePlus regulatory sites
UniProt: Q8WVJ9

Modified sites with a known effect (1):
- K129 sumoylation: QSDEMDNkMTSCSYV | function: protein stabilization | process: cell motility, induced | note: ZNF451 promotes EMT, decreases  the  ubiquitination  level of K129 | PMID 33791162
